Reaction: NADH + H(+) + 3-dehydro-D-erythronate = L-threonate + NAD(+)
Mass and charge balanced.

The same reaction in each source database:
- KEGG: Threonate + NAD+ <=> 3-Dehydro-L-threonate + NADH + H+
- MetaCyc: NAD+ + L-threonate = H+ + NADH + 3-dehydro-D-erythronate
- Rhea: L-threonate + NAD(+) = 3-dehydro-D-erythronate + NADH + H(+)
- SABIO-RK: NAD+ + Threonate = NADH + H+ + 3-Dehydro-L-threonate
- ModelSEED: NAD + Threonate = NADH + H+ + 3-Dehydro-L-threonate
- ModelSEED: NAD + Threonate = NADH + H+ + 3-dehydro-L-threonate

Names: L-threonate:NAD+ 3-oxidoreductase; L-Threonate:NAD+ 3-oxidoreductase; R03733; threonate dehydrogenase; L-THREONATE-3-DEHYDROGENASE-RXN.c; L-threonate 3-dehydrogenase; L-threonic acid dehydrogenase; L-gulonate 3-dehydrogenase
EC numbers: 1.1.1.129 (L-threonate 3-dehydrogenase); 1.1.1.45 (L-gulonate 3-dehydrogenase)
Source identifiers: KEGG R03733, MetaCyc L-THREONATE-3-DEHYDROGENASE-RXN, Rhea 23376, SABIO-RK 3493, ModelSEED rxn02651, ModelSEED rxn20017
MetaNetX MNXR108381
